MNXR200097: reaction in the MetaNetX namespace

Reaction: 18-HEPE (MNXM30196) + Acceptor (MNXM8975) + H2O (WATER) = a reduced two electron carrier (MNXM36) + (5Z,8Z,11Z,14Z,17Z)-eicosapentaenoate (MNXM727959) + O2 (MNXM735438)
Not balanced or not checked.
Compounds:
- 18-HEPE (MNXM30196; chebi:90825), C20H29O3, charge -1, SMILES CCC(O)/C=C/C=C\C/C=C\C/C=C\C/C=C\CCCC(=O)[O-]
- Acceptor (MNXM8975; keggC:C00028)
- H2O (WATER; mnx:WATER), H2O, charge 0, SMILES [H]O[H]
- a reduced two electron carrier (MNXM36; metacycM:Donor-H2), H4*, charge 0, SMILES [H][*]([H])([H])[H]
- (5Z,8Z,11Z,14Z,17Z)-eicosapentaenoate (MNXM727959; chebi:58562), C20H29O2, charge -1, SMILES CC/C=C\C/C=C\C/C=C\C/C=C\C/C=C\CCCC(=O)[O-]
- O2 (MNXM735438; chebi:15379), O2, charge 0, SMILES O=O

The same reaction in each source database:
- MetaCyc RXN-23516: (5Z,8Z,11Z,14Z,17Z)-icosapentaenoate + dioxygen + a reduced two electron carrier => 18-HEPE + H2O + an oxidized electron carrier
